Compounds and antibodies affecting WNT/Beta-catenin-signaling pathway that were investigated in melanoma (preclinical studies, except for LGK974, which is tested in the clinical trial NCT01351103)
WNT Signaling in Melanoma. Anna Gajos-Michniewicz, et al. Int J Mol Sci. 2020 Jul;21(14):4852. PMC7402324, F6

Compounds and antibodies affecting WNT/β-catenin-signaling pathway that were investigated in melanoma (preclinical studies, except for LGK974, which is tested in the clinical trial NCT01351103). APC—adenomatosis polyposis coli; AXIN—axis inhibition protein; BRG-1—brahma-related gene-1; BCL-9—B-cell CLL/lymphoma 9 protein; CBP—cAMP response element-binding protein; CK1α—casein kinase 1 α; CK1γ—casein kinase 1 γ; DKK1—Dickkopf-1; DVL—disheveled; ER—endoplasmic reticulum; FZD—frizzled; GSK3β—glycogen synthase kinase 3β; LRP5/6—lipoprotein receptor related protein 5/6; PYGO—pygopus; TKNS—tankyrase; β-TrCP—beta-transducin repeat–containing protein; Ub—ubiquitin.

Candidate Homo sapiens genes, from OCR of the figure and alias matching: DKK1, GSK3B, TNKS, CTNNB1, APC, BCL9, LRP6, LRP5, INA
